Organism: Neisseria meningitidis MC58
Source: RegPrecise 3
Regulator type: Transcription factor
Regulation mode: repressor
Size: 4 genes in 3 operons
Method: comparative genomics reconstruction; positions are relative to the first gene's start codon

Regulated operons:
Operon omr
  Site: GTAATGTTATATAATAACAAACT at -47 (score 6.4)
  omr (NMB0964): Predicted zinc-related TonB-dependent outer membrane transporter
Operon znuA
  Site: GGCTTGTTTTACCATAACAGATG at -49 (score 5.6)
  znuA (NMB0586): Zinc ABC transporter, periplasmic-binding protein ZnuA
Operon znuC-znuB
  Site: CAAACGTTATACAGTATCATATC at -148 (score 5.8)
  znuC (NMB0588): Zinc ABC transporter, ATP-binding protein ZnuC
  znuB (NMB0587): Zinc ABC transporter, inner membrane permease protein ZnuB

Regulon: Zur2 regulon
Biological process: Zinc homeostasis
Effector: Zinc ion, (Zn2+)
Regulator family: FUR
Regulator locus tag: NMB1266
Regulog: Zur2 - Various betaproteobacteria
